Candidate Homo sapiens genes, from OCR of the figure and alias matching: C2

Caption: Transcriptomic analysis of light-regulated photomorphogenesis-related genes in A. kusnezoffii. The proposed regulatory network shows the expression patterns of the photoreceptors (e.g., PHYB, PHYC, PHYE, and PHOT2), transcription factors (e.g., PIF1, PIF3, and PIF7), and hormone biosynthesis pathways (auxin, gibberellic acid, jasmonic acid, and brassinolide) involved in phenotypic plasticity in response to different light conditions. Heatmaps illustrate gene expression levels under low (A), moderate (B), and high (C) light intensities, with the color scale representing log2 fold change (−1 to 1)
Paper: Multi-Level Transcriptomic and Physiological Responses of Aconitum kusnezoffii to Different Light Intensities Reveal a Moderate-Light Adaptation Strategy. Kefan Cao, et al. Genes (Basel). 2025 Aug;16(8). PMC12386007, F11
Pathway figure: Transcriptomic analysis of light-regulated photomorphogenesis-related genes in A
